Candidate Homo sapiens genes, from OCR of the figure and alias matching: CGAS, TLR7, TLR9, TLR8, TLR3, TLR4, MYD88, IRF7, MAVS, TBK1, IRF3

Caption: The regulation of intracellular transcription-activated IFNs. The pattern recognition receptors of cells detect the exogenous pathogen-associated molecular patterns or endogenous damage-associated molecular patterns [e.g., ligands, double-stranded RNA (dsRNA), double-stranded DNA (dsDNA)] secreted by pathogens and then activate the downstream TLR, RLR and cGAS-STING signaling pathways, thereby inducing the expression of IRF3, IRF7 and NF-κB pathway. Ultimately, it promotes the production of IFN-I and IFN-III. cGAS cyclic GMP-AMP synthase, IFN interferon, IRF interferon regulatory factor, LGP2 laboratory of genetics and physiology 2, MDA5 melanoma differentiation-associated protein 5, MAVS mitochondrial antiviral-signaling protein, MyD88 myeloid differentiation primary response gene 88, RIG-I retinoic acid-inducible gene I, STING stimulator of interferon genes, TBK1 TANK-binding kinase 1, TLR toll-like receptor, TRIF Toll-IL-1 receptor domain-containing adapter-inducing interferon-β
Paper: Interferon in Liver Diseases: Recent Advances. Yuting Gao, et al. Adv Ther. 2025 Jul 17;42(9). PMC12394266, F1
Pathway figure: Regulation of intracellular transcription-activated IFNs
